Haecon_GEMv05: Vitamin B12 metabolism
Organism: Haemonchus contortus
4 reactions and 2 genes.

1. MAR08613
   2 aquacob(III)alamin + NADH => 2 cob(II)alamin + H+ + 2 H2O + NAD+  (cytosol)

2. Methionine Synthase, EC 2.1.1.13
   cob(II)alamin + SAM => SAH + Methylcobalamin  (cytosol)
   Evidence: PMID 10377254

3. ATP:cob(I)alamin Co-beta-adenosyltransferase, EC 2.5.1.17
   cob(II)alamin + NADH <=> cob(I)alamin + H+ + NAD+  (mitochondria)
   Genes: V3C99_001528 or V3C99_012774

4. ATP:cob(I)alamin Co-beta-adenosyltransferase, EC 2.5.1.17
   ATP + cob(I)alamin + H+ <=> cobamide-coenzyme + triphosphate  (mitochondria)
   Genes: V3C99_001528 or V3C99_012774

Genes: V3C99_001528, V3C99_012774